Pathway figure: A model in roots for PIN2 polar distribution via a ROP signaling mechanism
Paper: Endocytic signaling in leaves and roots: same rules different players. Christian Craddock, et al. Front Plant Sci. 2012;3:219. PMC3462323, F3

Caption: A model in roots for PIN2 polar distribution via a ROP signaling mechanism. Data indicate that the auxin-mediated inhibition of polar PIN2 internalization is regulated by the SPK1–ROP6–RIC1 pathway. Auxin is proposed to activate the SPK1–ROP6–RIC1 pathway and inhibit PIN2 internalization. The localized inhibition of PIN2 internalization via ROP6 signaling causes PIN2 to be retained in the PM, which generates a positive feedback mechanism for maintaining polar PIN2 distribution to the PM.
